Text mining of the figure suggests these Homo sapiens genes: ACE2, TMPRSS2, ACE

Caption: Proposed mechanisms of sex-related susceptibility to COVID-19. On the top of the figure, epidemiological data from the Italian Ministry of Health are reported, with respective gender distribution of cases and deaths. A schematic representation of SARS-CoV-2 mechanism of infection is reported: after binding of viral spike proteins to angiotensin-converting enzyme 2 (ACE2) (1), transmembrane serine protease-2 (TMPRSS2) primes S protein (2), favoring viral entry and infection (3). ACE2 is also crucial in tissue response to viral infection, as it is typically involved in the the renin–angiotensin system (RAS), where it converts angiotensin I into angiotensin 1–7 (Ang 1–7), which binds to Mas receptor (MasR) and favors tissue protection, mainly by hypotensive and anti-inflammatory pathways. Conversely, ACE converts angiotensin I into angiotensin II/III (Ang II/III) that binds to angiotensin II type 1 receptor (AT1R), favoring tissue injury. On the left, the main mechanisms involved in reduced COVID-19 severity and mortality in women are proposed: (a) ACE2 methylation (M, orange dot) is reduced in women, resulting in higher ACE2 expression; (b) ACE2 is located on the X chromosome, which in females is present in two copies, in a region of the short arm where 15–30% of genes undergoes X inactivation Escape (XiE); (c) estrogens, produced by the ovary, promote ACE2 expression. Increased levels of ACE2 would provide a larger pool for tissue protection (green arrows) after viral entry. On the right, mechanisms involved in male increased susceptibility: (d) androgens, produced by testes, bind to the androgen receptor and are recognized by androgen-responsive elements (ARE) in the promoter of TMPRSS2, leading to increased expression, which in turn favors viral entry in males, whereas low levels of androgens in women may keep at low levels TMPRSS2 expression, representing a further protective factor for the development of COVID-19 infection. The lack of increased ACE2 pool in men due to low estrogens would favor the ACE pathway (red arrows) in the RAS axis, which further promotes tissue injury and disease severity in men, compared with women with the same viral load
Paper: Gender susceptibility to COVID-19: a review of the putative role of sex hormones and X chromosome. C. Foresta, et al. J Endocrinol Invest. 2020 Sep 16 ;44(5):951-956. PMC7492232, F1
Pathway figure: Proposed mechanisms of sex-related susceptibility to COVID-19
